MNXR96751: Citrate transport via sodium symport

Reaction: citrate [side 1] + 4 Na(+) [side 1] = citrate [side 2] + 4 Na(+) [side 2]
Mass and charge balanced. Transport between compartments.
Compounds:
- citrate (MNXM1107752; chebi:16947), C6H5O7, charge -3, SMILES O=C([O-])CC(O)(CC(=O)[O-])C(=O)[O-]
- Na(+) (MNXM27; chebi:29101), Na, charge 1, SMILES [Na+]

The same reaction in each source database:
- BiGG CITt4_4 (Citrate transport via sodium symport): Citrate [cytosol] + 4 Sodium [cytosol] = Citrate [extracellular] + 4 Sodium [extracellular]
- Rhea 65664: citrate(out) + 4 Na(+)(out) = citrate(in) + 4 Na(+)(in)
- VMH CITt4_4: 4 Sodium [extracellular] + Citrate [extracellular] => 4 Sodium [cytosol] + Citrate [cytosol]
